MNXR118621: all-trans-10'-apo-beta-carotenal dioxygenase

Reaction: all-trans-10'-apo-beta-carotenal (MNXM116056) + O2 (MNXM735438) = 4,9-dimethyldodeca-2,4,6,8,10-pentaenedial (MNXM3179) + beta-ionone (MNXM5073)
Mass and charge balanced.
Compounds:
- all-trans-10'-apo-beta-carotenal (MNXM116056; chebi:53153), C27H36O, charge 0, SMILES CC1=C(/C=C/C(C)=C/C=C/C(C)=C/C=C/C=C(C)/C=C/C=O)C(C)(C)CCC1
- O2 (MNXM735438; chebi:15379), O2, charge 0, SMILES O=O
- 4,9-dimethyldodeca-2,4,6,8,10-pentaenedial (MNXM3179; chebi:53171), C14H16O2, charge 0, SMILES CC(/C=C/C=O)=C\C=C\C=C(C)\C=C\C=O
- beta-ionone (MNXM5073; chebi:32325), C13H20O, charge 0, SMILES CC(=O)/C=C/C1=C(C)CCCC1(C)C
EC numbers: 1.13.11.71 (carotenoid-9',10'-cleaving dioxygenase)

The same reaction in each source database:
- MetaCyc RXN-14334 (all-trans-10'-apo-beta-carotenal dioxygenase): all-trans-10'-apo-beta-carotenal + dioxygen => beta-ionone + 4,9-dimethyldodeca-2,4,6,8,10-pentaene-1,12-dial
- Rhea 68452: all-trans-10'-apo-beta-carotenal + O2 = beta-ionone + 4,9-dimethyldodeca-2,4,6,8,10-pentaenedial
- ModelSEED rxn43144 (all-trans-10'-apo-beta-carotenal dioxygenase): O2 + beta-apo-10'-carotenal = beta-Ionone + 4,9-dimethyldodeca-2,4,6,8,10-pentaene-1,12-dial
